Relations of Homo sapiens MIR661 in Comparative Toxicogenomics Database, through Pathway Commons

MIR661 is affected by 4,4'-sulfonyldiphenol [PMID 31601247]; bisphenol A [PMID 31601247]; fulvestrant [PMID 31601247]; hydrogen peroxide [PMID 26339600]; methamidophos [PMID 30602960].